3'-L-prolyl-AMP (cpd38011) in ModelSEED biochemistry

formula C15H20N6O8P, charge -1; SMILES Nc1ncnc2c1ncn2[C@@H]1O[C@H](COP(=O)([O-])[O-])[C@@H](OC(=O)[C@@H]2CCC[NH2+]2)[C@H]1O; InChIKey VSRPBSCQACUDPU-TWBCTODHSA-M

ChEBI 140179

Formed in:
- ATP + L-Proline <=> PPi + 3'-L-prolyl-AMP (rxn54065)
Consumed in:
- 3'-L-prolyl-AMP + holo-[peptidyl-carrier protein] <=> AMP + L-prolyl-[peptidyl-carrier protein] (rxn54066)